Reaction: L-glutamine:2,4,6/3,5-pentahydroxycyclohexanone aminotransferase
KEGG reaction R02781

Equation:
L-Glutamine + 2,4,6/3,5-Pentahydroxycyclohexanone <=> 2-Oxoglutaramate + 1-Amino-1-deoxy-scyllo-inositol

Compounds:
  L-Glutamine (C00064, C5H10N2O3)
  2,4,6/3,5-Pentahydroxycyclohexanone (C00691, C6H10O6)
  2-Oxoglutaramate (C00940, C5H7NO4)
  1-Amino-1-deoxy-scyllo-inositol (C01214, C6H13NO5)

Substrate-product pairs:
  L-Glutamine / 2-Oxoglutaramate (RC00006)
  2,4,6/3,5-Pentahydroxycyclohexanone / 1-Amino-1-deoxy-scyllo-inositol (RC00781)

Pathways:
  Streptomycin biosynthesis (map00521)
  Biosynthesis of secondary metabolites (map01110)

Enzymes:
  glutamine---scyllo-inositol transaminase (EC 2.6.1.50)

Orthologs:
  L-glutamine:scyllo-inosose aminotransferase (stsC, K05957)

Cross-references:
  RHEA: 22923
